NCOA5: innate immunity interactions
Curated in InnateDB. Organism: Homo sapiens.

- BMI1 physically associates with NCOA5 (physical association). coimmunoprecipitation, epithelial cell, prostate gland, PMID 24457600